Pathway figure: Regulatory network of key signalling pathways in cancer stem cells (CSCs)
Paper: Cancer stem cells: Bridging microenvironmental interactions and clinical therapy. Huiling Wang, et al. Clin Transl Med. 2025 Jul;15(7). PMC12264091, F2
Text mining of the figure suggests these Homo sapiens genes: LRP6, LRP5, GLI1, CTNNB1, MYCN, MMP7, CCND1, HNF1A, CD44, MT-CO2, PPARG, MAML1, MYC, CDKN1A, CCND3, NRARP, CCNE1, BMI1

Caption: Regulatory network of key signalling pathways in cancer stem cells (CSCs). Control of CSCs maintenance is mainly through the following signalling pathways: 1. In the Wnt/β‐catenin pathway, Wnt protein binds to its receptors Frizzled and LRP to induce activation of Dishevelled, which mediates downstream gene activation via β‐catenin/T‐cell factor (TCF)/lymphoid enhancer‐binding factor (LEF), leading to activation of gene expression for cytoskeletal remodelling, regulation of pluripotency and cell differentiation; 2. The Notch pathway regulates differentiation and immune evasion through Notch intracellular domain (NICD)‐dependent activation of stemness genes (e.g., Hes1); 3. The Hedgehog (Hh) pathway drives metabolic reprogramming and drug efflux via Gli‐mediated upregulation of ABCG2; 4. Jak/STAT3 pathways facilitate immune escape by inducing PD‐L1 and immunosuppressive cytokines; 5. The NF‐κB pathway mainly mediates inflammatory responses, such as those in the tumour necrosis factor‐α (TNF‐α) and interleukin‐1β (IL‐1β) signalling pathways, creating a favourable microenvironment for CSCs survival
